Organism: Wigglesworthia glossinidia brevipalpis

Member: D-alanine--D-alanine ligase, gene ddl (WIGBR2170), UniProt Q8D2Y5, EC 6.3.2.4
  2 D-alanine + ATP = D-alanyl-D-alanine + ADP + phosphate + H(+) [RHEA:11224]
  Cofactors: Mg(2+), Mn(2+)
  Location: Cytoplasm
  Function: Cell wall formation.
  Evidence for the pathway: by sequence model
Member: Probable peptidoglycan glycosyltransferase FtsW, gene ftsW (WIGBR2070), UniProt Q8D2Z5, EC 2.4.99.28
  [GlcNAc-(1->4)-Mur2Ac(oyl-L-Ala-gamma-D-Glu-L-Lys-D-Ala-D-Ala)](n)-di-trans,octa-cis-undecaprenyl diphosphate + beta-D-GlcNAc-(1->4)-Mur2Ac(oyl-L-Ala-gamma-D-Glu-L-Lys-D-Ala-D-Ala)-di-trans,octa-cis-undecaprenyl diphosphate = [GlcNAc-(1->4)-Mur2Ac(oyl-L-Ala-gamma-D-Glu-L-Lys-D-Ala-D-Ala)](n+1)-di-trans,octa-cis-undecaprenyl diphosphate + di-trans,octa-cis-undecaprenyl diphosphate + H(+) [RHEA:23708]
  Location: Cell inner membrane; Multi-pass membrane protein
  Function: Peptidoglycan polymerase that is essential for cell division.
  Evidence for the pathway: by sequence model
Member: Phospho-N-acetylmuramoyl-pentapeptide-transferase, gene mraY (WIGBR2090), UniProt Q8D2Z3, EC 2.7.8.13
  UDP-N-acetyl-alpha-D-muramoyl-L-alanyl-gamma-D-glutamyl-meso-2,6-diaminopimeloyl-D-alanyl-D-alanine + di-trans,octa-cis-undecaprenyl phosphate = di-trans,octa-cis-undecaprenyl diphospho-N-acetyl-alpha-D-muramoyl-L-alanyl-D-glutamyl-meso-2,6-diaminopimeloyl-D-alanyl-D-alanine + UMP [RHEA:28386]
  Cofactors: Mg(2+)
  Location: Cell membrane; Multi-pass membrane protein
  Evidence for the pathway: by sequence model
Member: UDP-N-acetylglucosamine 1-carboxyvinyltransferase, gene murA (WIGBR3290), UniProt Q8D2M5, EC 2.5.1.7
  phosphoenolpyruvate + UDP-N-acetyl-alpha-D-glucosamine = UDP-N-acetyl-3-O-(1-carboxyvinyl)-alpha-D-glucosamine + phosphate [RHEA:18681]
  Location: Cytoplasm
  Function: Cell wall formation. Adds enolpyruvyl to UDP-N-acetylglucosamine.
  Evidence for the pathway: by sequence model
Member: UDP-N-acetylenolpyruvoylglucosamine reductase, gene murB (WIGBR5120), UniProt Q8D243, EC 1.3.1.98
  UDP-N-acetyl-alpha-D-muramate + NADP(+) = UDP-N-acetyl-3-O-(1-carboxyvinyl)-alpha-D-glucosamine + NADPH + H(+) [RHEA:12248]
  Cofactors: FAD
  Location: Cytoplasm
  Function: Cell wall formation.
  Evidence for the pathway: by sequence model
Member: UDP-N-acetylmuramate--L-alanine ligase, gene murC (WIGBR2050), UniProt Q8D2Z7, EC 6.3.2.8
  UDP-N-acetyl-alpha-D-muramate + L-alanine + ATP = UDP-N-acetyl-alpha-D-muramoyl-L-alanine + ADP + phosphate + H(+) [RHEA:23372]
  Location: Cytoplasm
  Evidence for the pathway: by sequence model
Member: UDP-N-acetylmuramoylalanine--D-glutamate ligase, gene murD (WIGBR2080), UniProt Q8D2Z4, EC 6.3.2.9
  UDP-N-acetyl-alpha-D-muramoyl-L-alanine + D-glutamate + ATP = UDP-N-acetyl-alpha-D-muramoyl-L-alanyl-D-glutamate + ADP + phosphate + H(+) [RHEA:16429]
  Location: Cytoplasm
  Evidence for the pathway: by sequence model
Member: UDP-N-acetylmuramoyl-L-alanyl-D-glutamate--2,6-diaminopimelate ligase, gene murE (WIGBR2110), UniProt Q8D2Z1, EC 6.3.2.13
  UDP-N-acetyl-alpha-D-muramoyl-L-alanyl-D-glutamate + meso-2,6-diaminopimelate + ATP = UDP-N-acetyl-alpha-D-muramoyl-L-alanyl-gamma-D-glutamyl-meso-2,6-diaminopimelate + ADP + phosphate + H(+) [RHEA:23676]
  Cofactors: Mg(2+)
  Location: Cytoplasm
  Evidence for the pathway: by sequence model
Member: UDP-N-acetylglucosamine--N-acetylmuramyl-(pentapeptide) pyrophosphoryl-undecaprenol N-acetylglucosamine transferase, gene murG (WIGBR2060), UniProt Q8D2Z6, EC 2.4.1.227
  di-trans,octa-cis-undecaprenyl diphospho-N-acetyl-alpha-D-muramoyl-L-alanyl-D-glutamyl-meso-2,6-diaminopimeloyl-D-alanyl-D-alanine + UDP-N-acetyl-alpha-D-glucosamine = di-trans,octa-cis-undecaprenyl diphospho-[N-acetyl-alpha-D-glucosaminyl-(1->4)]-N-acetyl-alpha-D-muramoyl-L-alanyl-D-glutamyl-meso-2,6-diaminopimeloyl-D-alanyl-D-alanine + UDP + H(+) [RHEA:31227]
  Location: Cell membrane; Peripheral membrane protein; Cytoplasmic side
  Function: Cell wall formation. Catalyzes the transfer of a GlcNAc subunit on undecaprenyl-pyrophosphoryl-MurNAc-pentapeptide (lipid intermediate I) to form undecaprenyl-pyrophosphoryl-MurNAc-(pentapeptide)GlcNAc (lipid intermediate II).
  Evidence for the pathway: by sequence model
Member: Glutamate racemase, gene murI (WIGBR1330), UniProt Q8D368, EC 5.1.1.3
  L-glutamate = D-glutamate [RHEA:12813]
  Evidence for the pathway: by sequence model

Pathway: peptidoglycan biosynthesis (cell wall biogenesis) in Wigglesworthia glossinidia brevipalpis.
